Methionine metabolism leading to sulfur amino acids and related disorders
Organism: Homo sapiens. WikiPathways WP4292.
Classified as: sulfite oxidase deficiency pathway; hypermethioninemia with deficiency of S-adenosylhomocysteine hydrolase; homocystinuria pathway; cysteine and methionine metabolic pathway; hypermethioninemia; methionine degradation pathway; isolated sulfite oxidase deficiency; altered metal homeostasis pathway; cystathioninuria pathway; homocystinuria; disease pathway; hypermethioninemia pathway; cystathioninuria; hypermethioninemia due to adenosine kinase deficiency; glycine N-methyltransferase deficiency pathway; glycine N-methyltransferase deficiency

This pathway visualises the conversion of methionine to inorganic sulphates (involving the formation of homocysteine, a  toxic intermediate also related to MTHFR deficiency (WP4288). Methionine, an essential amino acid, is taken in from diet and can be created from breaking down proteins.

This pathway was inspired by Chapter 3 of the book of Blau (ISBN 3642403360 (978-3642403361)).

How the pathway is wired (the order is not curated; it follows the arrows of the diagram):
1. MS (MTR) binds Methyl- cobalamin:MS (MTR) complex
2. Methyl- cobalamin binds Methyl- cobalamin:MS (MTR) complex
3. [Build proteins] -> Methionine (dashed line)
4. Methionine -> [Vit. B12 pathway] (dashed line)
5. Methionine -> [Build proteins] (dashed line)
6. Methionine + (ATP, H₂O) => S-Adenosylmethionine + (Diphosphate ion, Phosphate ion) (catalysed by (Methionine adenosyltransferase I/III, MAT2A, MAT1A, MAT2B); linked disease: MAT deficiency)
7. S-Adenosylmethionine -> [Methylation on DNA, RNA, hormones, lipids, proteins, creatine-P, etc.] (catalysed by X-MT; dashed line; S-adenosylmethionine-dependent transmethylation reactions)
8. S-Adenosylmethionine + Glycine => S-Adenosylhomocysteine + Sarcosine (catalysed by GNMT; linked disease: GNMT deficiency)
9. S-Adenosylhomocysteine => Homocysteine
10. S-Adenosylhomocysteine => Adenosine (catalysed by AHCY; linked disease: SAHH deficiency)
11. Homocysteine + Betaine => Methionine (catalysed by BMT (BHMT))
12. Homocysteine => Methionine (catalysed by Methyl- cobalamin:MS (MTR) complex; Rhea 11173)
13. Homocysteine -> [Vit. B12 pathway] (dashed line)
14. Homocysteine => Cystathionine (catalysed by CBS; linked disease: Cytathionine beta- sythase deficiency)
15. Cystathionine => Cysteine (catalysed by CTH; linked disease: Cystathionase deficiency)
16. Cysteine => Cysteine sulfinic acid (catalysed by CyD (CDO1); Rhea 20442)
17. Cysteine sulfinic acid => Hypotaurine (catalysed by CySD (CSAD); Rhea 16878)
18. Cysteine sulfinic acid -> Beta-sulfinyl pyruvate (catalysed by CSAT; Not available in Rhea (yet) 2021-01-17; PMID 6822523)
19. Hypotaurine => Taurine (catalysed by HTOx)
20. Beta-sulfinyl pyruvate -> Sulfite
21. Sulfite -> Sulphocysteine (dashed line)
22. Sulfite => Sulfate (catalysed by SUOX; linked disease: Sulphite oxidase deficiency)
23. Adenosine => AMP (catalysed by ADKD; linked disease: Adenosine kinase deficiency)

Members (12): ADK, CDO1, CSAD, MTR, BHMT, MAT2A, AHCY, CBS, MAT1A, GNMT, CTH, MAT2B

Compounds: Methionine, Sulphocysteine, Cystathionine, Sulfate, Taurine, Sulfite, S-Adenosylmethionine, Cysteine, Adenosine, S-Adenosylhomocysteine, Methyl- cobalamin, Hypotaurine, Glycine, Betaine, Cysteine sulfinic acid, ATP, AMP, Sarcosine, Diphosphate ion, Beta-sulfinyl pyruvate, Homocysteine, Phosphate ion, H₂O

Linked pathways: Vit. B12 pathway; Build proteins; Methylation on DNA, RNA, hormones, lipids, proteins, creatine-P, etc.
Diagram labels: Legend; Disease; Metabolite; Biomarker; Protein; Pathway; Conversion; Stimulation; Catalysis; Connection to disease
Notes on components:
- ADKD: aka Adenosine kinase
- CSAT: cysteine sulphinate alpha-oxoglutarate aminotransferase
- CSAT: Not available in Uniprot (yet) 2021-01-17
- X-MT: S-adenosylmethionine-dependent transmethylation enzymes
- CyD (CDO1): Cysteine dioxygenase type 1
- CySD (CSAD): Cysteine sulfinic acid decarboxylase
- SUOX: Sulfite oxidase
- HTOx: hypothaurine:NAD+ oxidoreductase
- HTOx: Two known cofactors: heme,Molybdenum
- Methyl- cobalamin: "This vitamer is one of two active coenzymes used by vitamin B12-dependent enzymes and is the specific vitamin B12 form used by 5-methyltetrahydrofolate-homocysteine methyltransferase (MTR), also known as methionine synthase" https://en.wikipedia.org/wiki/Methylcobalamin
- MS (MTR): 5-methyltetrahydrofolate-homocysteine methyltransferase
- BMT (BHMT): aka Betaine--homocysteine S-methyltransferase 1
- AHCY: S-adenosylhomocysteine hydrolase
- Cysteine sulfinic acid: aka 3-sulfino-L-alanine
- CBS: cystathioniune beta-synthase
- CTH: cystathioniune gamma-lyase
References:
- Linnebank M et al. (2005) Methionine adenosyltransferase (MAT) I/III deficiency with concurrent hyperhomocysteinaemia: two novel cases. J Inherit Metab Dis. PMID 16435220
- Griffith OW (1983) Cysteinesulfinate metabolism. altered partitioning between transamination and decarboxylation following administration of beta-methyleneaspartate. J Biol Chem. PMID 6822523
- Nenad Blau et al. (2014) Physician's Guide to the Diagnosis, Treatment, and Follow-Up of Inherited Metabolic Diseases Springer-Verlag Berlin Heidelberg. ISBN 9783642403361